KLRK1
Organism: Homo sapiens
Protein name: NKG2-D type II integral membrane protein

Ligands in cell-cell communication lists:
HLA-E (HLA class I histocompatibility antigen, alpha chain E): listed by CellChatDB (via LIANA), CellChatDB v2, CellPhoneDB (via LIANA), CellPhoneDB v5, CellTalkDB, Cellinker (via LIANA), LIANA consensus, NicheNet v1, NicheNet v2, OmniPath ligrecextra, connectomeDB2020; MHC-I signalling; cell-cell contact; Signaling by HLA; ligand-receptor; plasma membrane ligand; predicted; PMID 28484462, 24223577, 9486650, 14734748, 9815261, 9886400
ULBP2 (UL16-binding protein 2): listed by CellChatDB v2, CellTalkDB, ConnectomeDB2025, HPMR (via LIANA), LRdb, NicheNet v1, NicheNet v2, OmniPath ligrecextra, Ramilowski 2015, connectomeDB2020, iTALK; MHC-I signalling; cell-cell contact; plasma membrane; secreted ligand; literature supported; stimulation; PMID 24223577, 10894171, 26041808, 11239445, 19424970, 28559451
RAET1E (Retinoic acid early transcript 1E): listed by CellChatDB (via LIANA), CellChatDB v2, CellTalkDB, ConnectomeDB2025, LRdb, NicheNet v2, OmniPath ligrecextra, Ramilowski 2015, connectomeDB2020, iTALK; MHC-I signalling; cell-cell contact; secreted ligand; literature supported; stimulation; PMID 24223577, 12732206, 14508119, 29651291, 19658097, 28559451, 19436053
MICA (MHC class I polypeptide-related sequence A): listed by CellTalkDB, Cellinker (via LIANA), ConnectomeDB2025, ICELLNET (via LIANA), LRdb, NicheNet v2, connectomeDB2020; plasma membrane; secreted ligand; PMID 11491531, 26041808, 10426993
MICB (MHC class I polypeptide-related sequence B): listed by CellTalkDB, ConnectomeDB2025, ICELLNET (via LIANA), LRdb, NicheNet v2, connectomeDB2020; plasma membrane; secreted ligand; PMID 11491531, 26041808, 19329438
RAET1G (UL-16 binding protein 5): listed by CellChatDB (via LIANA), CellChatDB v2, CellTalkDB, ConnectomeDB2025, NicheNet v2, connectomeDB2020; MHC-I signalling; cell-cell contact; plasma membrane ligand; PMID 24223577, 19424970, 26041808, 29651291
ULBP3 (UL16-binding protein 3): listed by CellChatDB v2, CellTalkDB, Cellinker (via LIANA), ConnectomeDB2025, NicheNet v2, connectomeDB2020; MHC-I signalling; cell-cell contact; plasma membrane ligand; PMID 24223577, 20530255, 11239445, 29651291, 26041808
ULBP1 (UL16-binding protein 1): listed by CellChatDB (via LIANA), CellChatDB v2, CellTalkDB, ConnectomeDB2025, connectomeDB2020; MHC-I signalling; cell-cell contact; plasma membrane; secreted ligand; PMID 24223577, 21764762, 29651291, 26041808, 11239445
RAET1L (UL16-binding protein 6): listed by CellChatDB v2, CellTalkDB, ConnectomeDB2025, connectomeDB2020; MHC-I signalling; cell-cell contact; plasma membrane ligand; PMID 24223577, 23025544, 26041808, 29651291, 19658097
HLAE: listed by LRdb; PMID 24223577
PIK3CB (Phosphatidylinositol 4,5-bisphosphate 3-kinase catalytic subunit beta isoform): listed by NicheNet v1; predicted
RAE1 (mRNA export factor RAE1): listed by ConnectomeDB2025; inferred from the human pair; PMID 10894171